Caption: Figure illustrates differently the results obtained for Q6 using Explore Relationships tool. The results of Q6 can be visualized by entering the concepts (Calvin cycle and gene) in the left panel. On executing the query, all the genes involved in the chosen pathway are revealed. The visualized graph can be altered based on the user interest. Additionally, a gene could be selected (circled on the left) and further explored by clicking on the More Info link which directs the user to the information source.
Paper: Agronomic Linked Data (AgroLD): A knowledge-based system to enable integrative biology in agronomy. Aravind Venkatesan, et al. PLoS One. 2018;13(11):e0198270. PMC6269127, Fig 5
Pathway figure: Agronomic Linked Data (AgroLD): A knowledge-based system to enable integrative biology in agronomy
